Organism: Homo sapiens

Components:
- FADD (FAS-associated death domain protein, UniProt Q13158)
- RIPK1 (Receptor-interacting serine/threonine-protein kinase 1, UniProt Q13546)
- CASP8 (Caspase-8, UniProt Q14790)

Evidence: physical interaction evidence used in manual assertion (ECO:0000353); intact:EBI-4322110
References: PMID 22274400

Complex: Ripoptosome
Complex Portal accession: CPX-1907

Intracellular complex whose formation can induce either the extrinsic apoptotic signaling pathway or necroptosis. Central components are RIPK1 and CASP8, linked through FADD. Formation induced upon stimulation of membrane-bound receptors (TRAIL, CD95 or TLR3) and dependent on depletion of IAP (inhibitor-of-apoptosis) proteins caused by cytokine stimulation, cellular stress or treatment with IAP antagonists. Can recruit different isoforms of IAPs, such as cFLIPs or cFLIPl. Can induce necroptosis or apoptosis, depending on the composition of heterodimers of CASP8 and cFLIP isoforms: predominance of CASP8-CASP8 homodimers induces apoptosis, predominance of CASP8-cFLIP heterodimers induces necroptosis. RIPK3 seems to be dowstream target when the complex induces necroptosis.

Gene Ontology: positive regulation of necroptotic process (GO:0060545); ripoptosome (GO:0097342); positive regulation of extrinsic apoptotic signaling pathway (GO:2001238)